Poloxamer
Homo sapiens, Comparative Toxicogenomics Database, MeSH D020442

Interactions in context:
- [nickel monoxide co-treated with Poloxamer] results in increased expression of HMOX1 mRNA (PMID 25964212)

Effects on cell and tissue processes:
- [[[TF protein binds to Polylactic Acid-Polyglycolic Acid Copolymer] which co-treated with Poloxamer] results in increased xenobiotic metabolic process] promotes the reaction [Doxorubicin results in increased negative regulation of cell population proliferation], in Cell Line, Tumor (PMID 33984456)
- [[TF protein binds to Polylactic Acid-Polyglycolic Acid Copolymer] co-treated with [Poloxamer co-treated with Doxorubicin]] results in increased negative regulation of mitotic cell cycle, in Cell Line, Tumor (PMID 33984456)
- [[TF protein binds to Polylactic Acid-Polyglycolic Acid Copolymer] co-treated with [Poloxamer co-treated with Doxorubicin]] results in increased positive regulation of apoptotic process, in Cell Line, Tumor (PMID 33984456)
- [[TF protein binds to Polylactic Acid-Polyglycolic Acid Copolymer] co-treated with [Poloxamer co-treated with Doxorubicin]] results in increased positive regulation of reactive oxygen species biosynthetic process, in Cell Line, Tumor (PMID 33984456)
- [[TF protein binds to Polylactic Acid-Polyglycolic Acid Copolymer] which co-treated with Poloxamer] results in increased xenobiotic metabolic process, in Cell Line, Tumor (PMID 33984456)
- [[[TF protein binds to Polylactic Acid-Polyglycolic Acid Copolymer] which co-treated with Poloxamer] results in increased xenobiotic metabolic process] which results in increased uptake of and results in increased susceptibility to Doxorubicin, in Cell Line, Tumor (PMID 33984456)
